NtcA regulon
Synechococcus sp. JA-3-3Ab, RegPrecise 3

Biological process: Nitrogen assimilation
Effector: 2-oxoglutarate
Regulator family: CRP
Regulator locus tag: CYA_1799
Regulog: NtcA - Cyanobacteria
Regulator type: Transcription factor
Regulation mode: activator
Size: 16 genes in 9 operons
Method: comparative genomics reconstruction; positions are relative to the first gene's start codon

Regulated operons:
Operon fur
  Site: GCTATTATCAATTACA at -66 (score 3.6)
  fur (CYA_0030): Ferric uptake regulator, Fur family
Operon SYNPCC7002_A2395
  Sites: GGTAAGATAAAATACA at -139 (score 3.9); CGTATCAAAGGCTACT at -81 (score 4.2)
  SYNPCC7002_A2395 (CYA_0570): hypothetical protein
Operon glnA
  Site: CGTATCAGAAACTACA at -138 (score 4.3)
  glnA (CYA_1363): glutamine synthetase, type I
Operon glnB
  Site: TGTATCCGTTTTTACA at -74 (score 4.5)
  glnB (CYA_1508): nitrogen regulatory protein P-II
Operon nirA-nrtA-nrtB-nrtC-nrtD
  Site: TGTAACTGCCAATACC at -72 (score 3.9)
  nirA (CYA_0612): Nitrite reductase, ferredoxin dependent
  nrtA (CYA_0613): Nitrate/nitrite ABC transporter, substrate-binding protein
  nrtB (CYA_0614): Nitrate/nitrite ABC transporter, permease protein
  nrtC (CYA_0615): Nitrate/nitrite ABC transporter, ATP-binding protein 1
  nrtD (CYA_0616): Nitrate/nitrite ABC transporter, ATP-binding protein 2
Operon ntcA
  Site: TGTAGCTCCTGCTACA at -181 (score 4.7)
  ntcA (CYA_1799): Global nitrogen transcription regulator, Crp family
Operon ntcB
  Site: TGTAACGGTGTTTACA at -89 (score 4.2)
  ntcB (CYA_0984): Nitrogen assimilation transcriptional activator, LysR family
Operon urtE
  Site: AGAAACAGAAGCTACA at -248 (score 3.9)
  urtE (CYA_1920): Urea ABC transporter, ATP-binding protein 2
Operon urtA-urtB-urtC-urtD
  Site: GGTATCCCGCGATACA at -272 (score 3.7)
  urtA (CYA_1924): Urea ABC transporter, substrate-binding protein
  urtB (CYA_1923): Urea ABC transporter, permease protein 1
  urtC (CYA_1922): Urea ABC transporter, permease protein 2
  urtD (CYA_1921): Urea ABC transporter, ATP-binding protein 1
